MNXR182016: D-mannitol:NADP+ 2-oxidoreductase

Reaction: D-mannitol (MNXM1104590) + NADP(+) (MNXM5) = beta-D-fructose (MNXM1364098) + H(+) (MNXM1) + NADPH (MNXM738702)
Mass and charge balanced.
Compounds:
- D-mannitol (MNXM1104590; chebi:16899), C6H14O6, charge 0, SMILES OC[C@@H](O)[C@@H](O)[C@H](O)[C@H](O)CO
- NADP(+) (MNXM5; chebi:58349), C21H25N7O17P3, charge -3, SMILES NC(=O)C1=CC=C[N+]([C@@H]2O[C@H](COP(=O)([O-])OP(=O)([O-])OC[C@H]3O[C@@H](N4C=NC5=C4N=CN=C5N)[C@H](OP(=O)([O-])[O-])[C@@H]3O)[C@@H](O)[C@H]2O)=C1
- beta-D-fructose (MNXM1364098; chebi:28645), C6H12O6, charge 0, SMILES OC[C@H]1O[C@](O)(CO)[C@@H](O)[C@@H]1O
- H(+) (MNXM1; mnx:PROTON), H, charge 1, SMILES [H+]
- NADPH (MNXM738702; chebi:57783), C21H26N7O17P3, charge -4, SMILES NC(=O)C1=CN([C@@H]2O[C@H](COP(=O)([O-])OP(=O)([O-])OC[C@H]3O[C@@H](N4C=NC5=C4N=CN=C5N)[C@H](OP(=O)([O-])[O-])[C@@H]3O)[C@@H](O)[C@H]2O)C=CC1
EC numbers: 1.1.1.138 (mannitol 2-dehydrogenase (NADP(+)))

The same reaction in each source database:
- ModelSEED rxn36770 (D-mannitol:NADP+ 2-oxidoreductase; MANNITOL-2-DEHYDROGENASE-NADP+-RXN.c.metaexp.BETA-D-FRUCTOSE; mannitol 2-dehydrogenase (NADP); mannitol 2-dehydrogenase (NADP+)): NADP + D-Mannitol = NADPH + H+ + beta-D-Fructose
